MNXR202718: reaction in the MetaNetX namespace

Reaction: GDP (MNXM1103285) + a ganglioside Fuc-GA1 (d18:1(4E)) (MNXM41355) = a ganglioside GA1 (d18:1(4E)) (MNXM1104127) + GDP-beta-L-fucose (MNXM1364176)
Not balanced or not checked.
Compounds:
- GDP (MNXM1103285; chebi:58189), C10H12N5O11P2, charge -3, SMILES NC1=NC2=C(N=CN2[C@@H]2O[C@H](COP(=O)([O-])OP(=O)([O-])[O-])[C@@H](O)[C@H]2O)C(=O)N1
- a ganglioside Fuc-GA1 (d18:1(4E)) (MNXM41355; chebi:61576), C51H89N2O27*, charge 0, SMILES [*]C(=O)N[C@@H](CO[C@@H]1O[C@H](CO)[C@@H](O[C@@H]2O[C@H](CO)[C@H](O[C@@H]3O[C@H](CO)[C@H](O)[C@H](O[C@@H]4O[C@H](CO)[C@H](O)[C@H](O)[C@H]4O[C@@H]4O[C@@H](C)[C@@H](O)[C@@H](O)[C@@H]4O)[C@H]3NC(C)=O)[C@H](O)[C@H]2O)[C@H](O)[C@H]1O)[C@H](O)/C=C/CCCCCCCCCCCCC
- a ganglioside GA1 (d18:1(4E)) (MNXM1104127; chebi:27938), C45H79N2O23*, charge 0, SMILES [*]C(=O)N[C@@H](CO[C@@H]1O[C@H](CO)[C@@H](O[C@@H]2O[C@H](CO)[C@H](O[C@@H]3O[C@H](CO)[C@H](O)[C@H](O[C@@H]4O[C@H](CO)[C@H](O)[C@H](O)[C@H]4O)[C@H]3NC(C)=O)[C@H](O)[C@H]2O)[C@H](O)[C@H]1O)[C@H](O)/C=C/CCCCCCCCCCCCC
- GDP-beta-L-fucose (MNXM1364176; chebi:57273), C16H23N5O15P2, charge -2, SMILES C[C@@H]1O[C@H](OP(=O)([O-])OP(=O)([O-])OC[C@H]2O[C@@H](N3C=NC4=C3N=C(N)NC4=O)[C@H](O)[C@@H]2O)[C@@H](O)[C@H](O)[C@@H]1O

The same reaction in each source database:
- Rhea 77703: a ganglioside GA1 (d18:1(4E)) + GDP-beta-L-fucose = a ganglioside Fuc-GA1 (d18:1(4E)) + GDP + H(+)
